Pathway: Steroid hormone biosynthesis - Homo sapiens (human) (part 1 of 2)
KEGG pathway hsa00140
Organism: Homo sapiens (human) (Eukaryotes > Animals > Mammals > Primates)
Class: Metabolism > Lipid metabolism

Steroid hormones derived from cholesterol are a class of biologically active compounds in vertebrates. The cholesterol side-chain cleavage enzyme CYP11A1 catalyzes conversion of cholesterol, a C27 compound, to the first C21 steroid, pregnenolone, which is converted by a bifunctional enzyme complex to the gestagen hormone, progesterone. Pregnenolone and progesterone are the starting materials for the three groups of steroids: C21 steroids of glucocorticoids and mineralocorticoids, C19 steroids of androgens, and C18 steroids of estrogens. (i) Progesterone is converted by hydroxylations at carbons 21 and 11 to corticosterone, which is further modified by hydroxylation and oxydoreduction at carbon 18 to yield aldosterone, a mineralcorticoid. Cortisol, the main glucocorticoid, is formed from 17alpha-hydroxyprogesterone with 11-deoxycortisol as an intermediate. (ii) Male hormone testosterone is formed from pregnenolone by two pathways, delta5 pathway via dehydroepiandrosterone and delta4 pathway via androstenedione. The enzyme CYP17A1 is responsible for the 17,20 lyase and 17alpha-hydroxylase activities in respective pathways. (iii) Female hormones estrone and estradiol are formed from testosterone and 4-androstene-3,17-dione by oxidative removal of the C19 methyl group and subsequent aromatization of ring A. In addition to these three groups, recent studies show that there is another group, termed neurosteroids, synthesized in the brain rather than the peripheral endocrine gland.

[C19-Steroid hormone biosynthesis (androgen backdoor pathway), pregnenolone => androsterone => dihydrotestosterone (module M00977, complete in this genome)]
1) Pregnenolone => 17alpha-Hydroxypregnenolone. Pregnenolone + [Reduced NADPH---hemoprotein reductase] + Oxygen <=> 17alpha-Hydroxypregnenolone + [Oxidized NADPH---hemoprotein reductase] + H2O (R03783, EC 1.14.14.19). Catalysed by steroid 17alpha-monooxygenase / 17alpha-hydroxyprogesterone deacetylase: CYP17A1 (1586).
2) 17alpha-Hydroxypregnenolone <=> 17alpha-Hydroxyprogesterone. 17alpha-Hydroxypregnenolone + NAD+ <=> 17alpha-Hydroxyprogesterone + NADH + H+ (R03327, EC 1.1.1.145, 5.3.3.1). Catalysed by 3beta-hydroxy-Delta5-steroid dehydrogenase / steroid Delta-isomerase: HSD3B1 (3283), HSD3B2 (3284).
3) 17alpha-Hydroxyprogesterone => 5alpha-Pregnan-17alpha-ol-3,20-dione. 5alpha-Pregnan-17alpha-ol-3,20-dione + NADP+ <=> 17alpha-Hydroxyprogesterone + NADPH + H+ (R13215, EC 1.3.1.22). Catalysed by 3-oxo-5-alpha-steroid 4-dehydrogenase 1: SRD5A1 (6715).
4) 5alpha-Pregnan-17alpha-ol-3,20-dione => 5alpha-Pregnane-3alpha,17alpha-diol-20-one. 5alpha-Pregnan-17alpha-ol-3,20-dione + NADH + H+ <=> 5alpha-Pregnane-3alpha,17alpha-diol-20-one + NAD+ (R13216, EC 1.1.1.239, 1.1.1.357). Catalysed by 3alpha-hydroxysteroid 3-dehydrogenase / chlordecone reductase: AKR1C4 (1109); 3alpha-hydroxysteroid 3-dehydrogenase: AKR1C1 (1645), AKR1C2 (1646); 17beta-estradiol 17-dehydrogenase / all-trans-retinol dehydrogenase (NAD+) / 3alpha(17beta)-hydroxysteroid dehydrogenase (NAD+): HSD17B6 (8630). Alternatively: 5alpha-Pregnan-17alpha-ol-3,20-dione + NADPH + H+ <=> 5alpha-Pregnane-3alpha,17alpha-diol-20-one + NADP+ (R13217, EC 1.1.1.357). Catalysed by 3alpha-hydroxysteroid 3-dehydrogenase / chlordecone reductase: AKR1C4; 3alpha-hydroxysteroid 3-dehydrogenase: AKR1C1, AKR1C2.
5) 5alpha-Pregnane-3alpha,17alpha-diol-20-one => Androsterone. 5alpha-Pregnane-3alpha,17alpha-diol-20-one + [Reduced NADPH---hemoprotein reductase] + Oxygen <=> Androsterone + Acetate + [Oxidized NADPH---hemoprotein reductase] + H2O (R13218, EC 1.14.14.32). Catalysed by steroid 17alpha-monooxygenase / 17alpha-hydroxyprogesterone deacetylase: CYP17A1.
6) Androsterone => Androstan-3alpha,17beta-diol. Androstan-3alpha,17beta-diol + NAD+ <=> Androsterone + NADH + H+ (R13039, EC 1.1.1.51, 1.1.1.-). Catalysed by aldo-keto reductase family 1 member C3: AKR1C8 (340811), AKR1C3 (8644); hydroxysteroid 17beta dehydrogenase 11: HSD17B11 (51170). Alternatively: Androsterone + NADPH + H+ <=> Androstan-3alpha,17beta-diol + NADP+ (R13219, EC 1.1.1.51, 1.1.1.64). Catalysed by aldo-keto reductase family 1 member C3: AKR1C8, AKR1C3; testosterone 17beta-dehydrogenase (NADP+): HSD17B3 (3293).
7) Androstan-3alpha,17beta-diol => Dihydrotestosterone. Androstan-3alpha,17beta-diol + NAD+ <=> Dihydrotestosterone + NADH + H+ (R04330, EC 1.1.1.239, 1.1.1.357, 1.1.1.-). Catalysed by 3alpha-hydroxysteroid 3-dehydrogenase: AKR1C1, AKR1C2; 17beta-estradiol 17-dehydrogenase / all-trans-retinol dehydrogenase (NAD+) / 3alpha(17beta)-hydroxysteroid dehydrogenase (NAD+): HSD17B6; 11-cis-retinol dehydrogenase / 3alpha-hydroxysteroid dehydrogenase: RDH5 (5959); retinol dehydrogenase / 3alpha-hydroxysteroid dehydrogenase: DHRS9 (10170). Alternatively: Androstan-3alpha,17beta-diol + NADP+ <=> Dihydrotestosterone + NADPH + H+ (R08963, EC 1.1.1.357, 1.1.1.50). Catalysed by 3alpha-hydroxysteroid 3-dehydrogenase / chlordecone reductase: AKR1C4; 3alpha-hydroxysteroid 3-dehydrogenase: AKR1C1, AKR1C2.

[Steroid hormone biosynthesis, cholesterol => pregnenolone => progesterone (module M00107, complete in this genome)]
1) Cholesterol => 20alpha-Hydroxycholesterol. Cholesterol + Oxygen + 2 H+ + 2 Reduced adrenal ferredoxin <=> 20alpha-Hydroxycholesterol + H2O + 2 Oxidized adrenal ferredoxin (R01454, EC 1.14.15.6). Catalysed by cholesterol monooxygenase (side-chain-cleaving): CYP11A1 (1583).
2) 20alpha-Hydroxycholesterol => 20alpha,22beta-Dihydroxycholesterol. 20alpha-Hydroxycholesterol + Oxygen + 2 Reduced adrenal ferredoxin + 2 H+ <=> 20alpha,22beta-Dihydroxycholesterol + H2O + 2 Oxidized adrenal ferredoxin (R04854, EC 1.14.15.6). Catalysed by cholesterol monooxygenase (side-chain-cleaving): CYP11A1.
3) From the substrate of step 1: Cholesterol => 22(R)-Hydroxycholesterol. Cholesterol + Oxygen + 2 Reduced adrenal ferredoxin + 2 H+ <=> 22(R)-Hydroxycholesterol + H2O + 2 Oxidized adrenal ferredoxin (R02723, EC 1.14.15.6). Catalysed by cholesterol monooxygenase (side-chain-cleaving): CYP11A1.
4) 22(R)-Hydroxycholesterol => 20alpha,22beta-Dihydroxycholesterol. 22(R)-Hydroxycholesterol + Oxygen + 2 Reduced adrenal ferredoxin + 2 H+ <=> 20alpha,22beta-Dihydroxycholesterol + H2O + 2 Oxidized adrenal ferredoxin (R04855, EC 1.14.15.6). Catalysed by cholesterol monooxygenase (side-chain-cleaving): CYP11A1.
5) 20alpha,22beta-Dihydroxycholesterol => Pregnenolone. 20alpha,22beta-Dihydroxycholesterol + Oxygen + 2 Reduced adrenal ferredoxin + 2 H+ <=> 4-Methylpentanal + Pregnenolone + 2 H2O + 2 Oxidized adrenal ferredoxin (R03933, EC 1.14.15.6). Catalysed by cholesterol monooxygenase (side-chain-cleaving): CYP11A1.
6) Pregnenolone <=> Progesterone. Pregnenolone + NAD+ <=> Progesterone + NADH + H+ (R02216, EC 1.1.1.145, 5.3.3.1). Catalysed by 3beta-hydroxy-Delta5-steroid dehydrogenase / steroid Delta-isomerase: HSD3B1, HSD3B2.

[C19/C18-Steroid hormone biosynthesis, pregnenolone => androstenedione => estrone (module M00110, complete in this genome)]
1) Pregnenolone => 17alpha-Hydroxypregnenolone. Reaction R03783 (CYP17A1), as in step 1 of module M00977.
2) 17alpha-Hydroxypregnenolone => Dehydroepiandrosterone. 17alpha-Hydroxypregnenolone + [Reduced NADPH---hemoprotein reductase] + Oxygen <=> Dehydroepiandrosterone + Acetate + [Oxidized NADPH---hemoprotein reductase] + H2O (R08517, EC 1.14.14.32). Catalysed by steroid 17alpha-monooxygenase / 17alpha-hydroxyprogesterone deacetylase: CYP17A1.
3) Dehydroepiandrosterone => Androstenedione. Dehydroepiandrosterone + NAD+ <=> Androstenedione + NADH + H+ (R01837, EC 1.1.1.145, 5.3.3.1). Catalysed by 3beta-hydroxy-Delta5-steroid dehydrogenase / steroid Delta-isomerase: HSD3B1, HSD3B2.
4) Androstenedione => 19-Hydroxyandrost-4-ene-3,17-dione. Androstenedione + [Reduced NADPH---hemoprotein reductase] + Oxygen <=> 19-Hydroxyandrost-4-ene-3,17-dione + [Oxidized NADPH---hemoprotein reductase] + H2O (R01840, EC 1.14.14.14). Catalysed by aromatase: CYP19A1 (1588).
5) 19-Hydroxyandrost-4-ene-3,17-dione => 19-Oxoandrost-4-ene-3,17-dione. 19-Hydroxyandrost-4-ene-3,17-dione + [Reduced NADPH---hemoprotein reductase] + Oxygen <=> 19-Oxoandrost-4-ene-3,17-dione + [Oxidized NADPH---hemoprotein reductase] + 2 H2O (R04759, EC 1.14.14.14). Catalysed by aromatase: CYP19A1.
6) 19-Oxoandrost-4-ene-3,17-dione => Estrone. 19-Oxoandrost-4-ene-3,17-dione + Oxygen + [Reduced NADPH---hemoprotein reductase] <=> Estrone + Formate + [Oxidized NADPH---hemoprotein reductase] + H2O (R02351, EC 1.14.14.14). Catalysed by aromatase: CYP19A1.

[C19-Steroid hormone biosynthesis, pregnenolone => testosterone => dihydrotestosterone (module M00976, complete in this genome)]
1) Pregnenolone => 17alpha-Hydroxypregnenolone. Reaction R03783 (CYP17A1), as in step 1 of module M00977.
2) 17alpha-Hydroxypregnenolone => Dehydroepiandrosterone. Reaction R08517 (CYP17A1), as in step 2 of module M00110.
3) Dehydroepiandrosterone => Androstenedione. Reaction R01837 (HSD3B1, HSD3B2), as in step 3 of module M00110.
4) Androstenedione <=> Testosterone. Testosterone + NAD+ <=> Androstenedione + NADH + H+ (R01836, EC 1.1.1.239, 1.1.1.51). Catalysed by aldo-keto reductase family 1 member C3: AKR1C8, AKR1C3; 17beta-estradiol 17-dehydrogenase / 3alpha(17beta)-hydroxysteroid dehydrogenase (NAD+): HSD17B2 (3294); 17beta-estradiol 17-dehydrogenase / all-trans-retinol dehydrogenase (NAD+) / 3alpha(17beta)-hydroxysteroid dehydrogenase (NAD+): HSD17B6; 17beta-estradiol 17-dehydrogenase / 3alpha(17beta)-hydroxysteroid dehydrogenase (NAD+) / 3-oxoacyl-[acyl-carrier protein] reductase alpha subunit: HSD17B8 (7923). Alternatively: Testosterone + NADP+ <=> Androstenedione + NADPH + H+ (R01838, EC 1.1.1.51, 1.1.1.64). Catalysed by aldo-keto reductase family 1 member C3: AKR1C8, AKR1C3; testosterone 17beta-dehydrogenase (NADP+): HSD17B3.
5) Testosterone => Dihydrotestosterone. Dihydrotestosterone + NADP+ <=> Testosterone + NADPH + H+ (R02497, EC 1.3.1.22). Catalysed by 3-oxo-5-alpha-steroid 4-dehydrogenase 1: SRD5A1; 3-oxo-5-alpha-steroid 4-dehydrogenase 2: SRD5A2 (6716); 3-oxo-5-alpha-steroid 4-dehydrogenase 3 / polyprenol reductase: SRD5A3 (79644).

[C21-Steroid hormone biosynthesis, progesterone => cortisol/cortisone (module M00109, complete in this genome)]
1) Progesterone => 17alpha-Hydroxyprogesterone. Progesterone + [Reduced NADPH---hemoprotein reductase] + Oxygen <=> 17alpha-Hydroxyprogesterone + [Oxidized NADPH---hemoprotein reductase] + H2O (R02211, EC 1.14.14.19). Catalysed by steroid 17alpha-monooxygenase / 17alpha-hydroxyprogesterone deacetylase: CYP17A1.
2) 17alpha-Hydroxyprogesterone => 11-Deoxycortisol. 17alpha-Hydroxyprogesterone + [Reduced NADPH---hemoprotein reductase] + Oxygen <=> 11-Deoxycortisol + [Oxidized NADPH---hemoprotein reductase] + H2O (R03326, EC 1.14.14.16). Catalysed by steroid 21-monooxygenase: CYP21A2 (1589).
3) 11-Deoxycortisol => Cortisol. 11-Deoxycortisol + 2 Reduced ferredoxin + Oxygen + 2 H+ <=> Cortisol + 2 Oxidized ferredoxin + H2O (R02843, EC 1.14.15.4). Catalysed by steroid 11beta-monooxygenase: CYP11B1 (1584); steroid 11beta-monooxygenase / corticosterone 18-monooxygenase: CYP11B2 (1585).
4) Cortisol => Cortisone. Cortisol + NAD+ <=> Cortisone + NADH + H+ (R02834, EC 1.1.1.-). Catalysed by corticosteroid 11-beta-dehydrogenase isozyme 2: HSD11B2 (3291). Alternatively: Cortisol + NADP+ <=> Cortisone + NADPH + H+ (R02836, EC 1.1.1.146). Catalysed by corticosteroid 11-beta-dehydrogenase isozyme 1: HSD11B1 (3290), HSD11B1L (374875).

[C21-Steroid hormone biosynthesis, progesterone => corticosterone/aldosterone (module M00108, complete in this genome)]
1) Progesterone => 11-Deoxycorticosterone. Progesterone + [Reduced NADPH---hemoprotein reductase] + Oxygen <=> 11-Deoxycorticosterone + [Oxidized NADPH---hemoprotein reductase] + H2O (R02213, EC 1.14.14.16). Catalysed by steroid 21-monooxygenase: CYP21A2.
2) 11-Deoxycorticosterone => Corticosterone. 11-Deoxycorticosterone + 2 Reduced ferredoxin + Oxygen + 2 H+ <=> Corticosterone + 2 Oxidized ferredoxin + H2O (R03851, EC 1.14.15.4). Catalysed by steroid 11beta-monooxygenase: CYP11B1; steroid 11beta-monooxygenase / corticosterone 18-monooxygenase: CYP11B2.
3) Corticosterone => 18-Hydroxycorticosterone. Corticosterone + 2 Reduced adrenal ferredoxin + Oxygen + 2 H+ <=> 18-Hydroxycorticosterone + 2 Oxidized adrenal ferredoxin + H2O (R03262, EC 1.14.15.4, 1.14.15.5). Catalysed by steroid 11beta-monooxygenase / corticosterone 18-monooxygenase: CYP11B2.
4) 18-Hydroxycorticosterone => Aldosterone. 18-Hydroxycorticosterone + Reduced adrenal ferredoxin + Oxygen <=> Aldosterone + Oxidized adrenal ferredoxin + 2 H2O (R03263, EC 1.14.15.4, 1.14.15.5). Catalysed by steroid 11beta-monooxygenase / corticosterone 18-monooxygenase: CYP11B2.

[Further reactions]
Pregnenolone => 21-Hydroxypregnenolone. Pregnenolone + [Reduced NADPH---hemoprotein reductase] + Oxygen <=> 21-Hydroxypregnenolone + [Oxidized NADPH---hemoprotein reductase] + H2O (R03784, EC 1.14.14.16). Catalysed by steroid 21-monooxygenase: CYP21A2.
21-Hydroxypregnenolone => 11-Deoxycorticosterone. 21-Hydroxypregnenolone + NAD+ <=> 11-Deoxycorticosterone + NADH + H+ (R04163, EC 1.1.1.145, 5.3.3.1). Catalysed by 3beta-hydroxy-Delta5-steroid dehydrogenase / steroid Delta-isomerase: HSD3B1, HSD3B2.
11-Deoxycorticosterone => 5alpha-Dihydrodeoxycorticosterone. 11-Deoxycorticosterone + NADPH + H+ <=> 5alpha-Dihydrodeoxycorticosterone + NADP+ (R08954, EC 1.3.1.22). Catalysed by 3-oxo-5-alpha-steroid 4-dehydrogenase 1: SRD5A1; 3-oxo-5-alpha-steroid 4-dehydrogenase 2: SRD5A2; 3-oxo-5-alpha-steroid 4-dehydrogenase 3 / polyprenol reductase: SRD5A3.
5alpha-Dihydrodeoxycorticosterone => Allotetrahydrodeoxycorticosterone. 5alpha-Dihydrodeoxycorticosterone + NADPH + H+ <=> Allotetrahydrodeoxycorticosterone + NADP+ (R08955, EC 1.1.1.213). Catalysed by 3alpha-hydroxysteroid 3-dehydrogenase: AKR1C1, AKR1C2; aldo-keto reductase family 1 member C3: AKR1C8, AKR1C3.
Pregnenolone => 3beta-Hydroxypregn-5-en-20-one sulfate. Pregnenolone + Sulfate <=> 3beta-Hydroxypregn-5-en-20-one sulfate + H2O (R08942, EC 3.1.6.2). Catalysed by steryl-sulfatase: STS (412).
Pregnenolone => 7alpha-Hydroxypregnenolone. Pregnenolone + NADPH + H+ + Oxygen <=> 7alpha-Hydroxypregnenolone + NADP+ + H2O (R08943, EC 1.14.14.29). Catalysed by 25/26-hydroxycholesterol 7alpha-hydroxylase: CYP7B1 (9420).
Pregnenolone => 3beta-Hydroxypregn-5-en-20-one sulfate. Pregnenolone + 3'-Phosphoadenylyl sulfate <=> 3beta-Hydroxypregn-5-en-20-one sulfate + Adenosine 3',5'-bisphosphate (R08978, EC 2.8.2.2). Catalysed by alcohol sulfotransferase: SULT2B1 (6820).
17alpha-Hydroxypregnenolone => 17alpha,21-Dihydroxypregnenolone. 17alpha-Hydroxypregnenolone + [Reduced NADPH---hemoprotein reductase] + Oxygen <=> 17alpha,21-Dihydroxypregnenolone + [Oxidized NADPH---hemoprotein reductase] + H2O (R04675, EC 1.14.14.16). Catalysed by steroid 21-monooxygenase: CYP21A2.
17alpha,21-Dihydroxypregnenolone => 11-Deoxycortisol. 11-Deoxycortisol + H+ + NADH <=> 17alpha,21-Dihydroxypregnenolone + NAD+ (R04849, EC 1.1.1.145, 5.3.3.1). Catalysed by 3beta-hydroxy-Delta5-steroid dehydrogenase / steroid Delta-isomerase: HSD3B1, HSD3B2.
17alpha,21-Dihydroxypregnenolone => 11beta,17alpha,21-Trihydroxypregnenolone. 17alpha,21-Dihydroxypregnenolone + 2 Reduced ferredoxin + Oxygen + 2 H+ <=> 11beta,17alpha,21-Trihydroxypregnenolone + 2 Oxidized ferredoxin + H2O (R04850, EC 1.14.15.4). Catalysed by steroid 11beta-monooxygenase: CYP11B1; steroid 11beta-monooxygenase / corticosterone 18-monooxygenase: CYP11B2.
11beta,17alpha,21-Trihydroxypregnenolone => Cortisol. Cortisol + H+ + NADH <=> 11beta,17alpha,21-Trihydroxypregnenolone + NAD+ (R02840, EC 1.1.1.145, 5.3.3.1). Catalysed by 3beta-hydroxy-Delta5-steroid dehydrogenase / steroid Delta-isomerase: HSD3B1, HSD3B2.
Cortisol => Dihydrocortisol. Dihydrocortisol + NADP+ <=> Cortisol + NADPH + H+ (R02841, EC 1.3.1.3). Catalysed by 3-oxo-5-beta-steroid 4-dehydrogenase: AKR1D1 (6718).
Dihydrocortisol => Urocortisol. Urocortisol + NAD+ <=> Dihydrocortisol + NADH + H+ (R04832, EC 1.1.1.50). Catalysed by 3alpha-hydroxysteroid 3-dehydrogenase / chlordecone reductase: AKR1C4.
Dihydrocortisol => Urocortisol. Urocortisol + NADP+ <=> Dihydrocortisol + NADPH + H+ (R04833, EC 1.1.1.50). Catalysed by 3alpha-hydroxysteroid 3-dehydrogenase / chlordecone reductase: AKR1C4.
11beta-Hydroxyandrost-4-ene-3,17-dione => Adrenosterone. 11beta-Hydroxyandrost-4-ene-3,17-dione + NADP+ <=> Adrenosterone + NADPH + H+ (R04758, EC 1.1.1.146). Catalysed by corticosteroid 11-beta-dehydrogenase isozyme 1: HSD11B1, HSD11B1L.
11beta-Hydroxyandrost-4-ene-3,17-dione => 11beta,17beta-Dihydroxy-4-androsten-3-one. 11beta,17beta-Dihydroxy-4-androsten-3-one + NAD+ <=> 11beta-Hydroxyandrost-4-ene-3,17-dione + NADH + H+ (R08945, EC 1.1.1.62). Catalysed by 17beta-estradiol 17-dehydrogenase: HSD17B1 (3292); 17beta-estradiol 17-dehydrogenase / very-long-chain 3-oxoacyl-CoA reductase: HSD17B12 (51144); 17beta-estradiol 17-dehydrogenase / 3alpha(17beta)-hydroxysteroid dehydrogenase (NAD+): HSD17B2; 17beta-estradiol 17-dehydrogenase / all-trans-retinol dehydrogenase (NAD+) / 3alpha(17beta)-hydroxysteroid dehydrogenase (NAD+): HSD17B6; 17beta-estradiol 17-dehydrogenase / 3alpha(17beta)-hydroxysteroid dehydrogenase (NAD+) / 3-oxoacyl-[acyl-carrier protein] reductase alpha subunit: HSD17B8; 17beta-estradiol 17-dehydrogenase / 3beta-hydroxysteroid 3-dehydrogenase: HSD17B7 (51478).
11beta-Hydroxyandrost-4-ene-3,17-dione => 11beta,17beta-Dihydroxy-4-androsten-3-one. 11beta,17beta-Dihydroxy-4-androsten-3-one + NADP+ <=> 11beta-Hydroxyandrost-4-ene-3,17-dione + NADPH + H+ (R08980, EC 1.1.1.62). Catalysed by 17beta-estradiol 17-dehydrogenase: HSD17B1; 17beta-estradiol 17-dehydrogenase / very-long-chain 3-oxoacyl-CoA reductase: HSD17B12; 17beta-estradiol 17-dehydrogenase / 3alpha(17beta)-hydroxysteroid dehydrogenase (NAD+): HSD17B2; 17beta-estradiol 17-dehydrogenase / all-trans-retinol dehydrogenase (NAD+) / 3alpha(17beta)-hydroxysteroid dehydrogenase (NAD+): HSD17B6; 17beta-estradiol 17-dehydrogenase / 3alpha(17beta)-hydroxysteroid dehydrogenase (NAD+) / 3-oxoacyl-[acyl-carrier protein] reductase alpha subunit: HSD17B8; 17beta-estradiol 17-dehydrogenase / 3beta-hydroxysteroid 3-dehydrogenase: HSD17B7.
17alpha-Hydroxyprogesterone => 17alpha,20alpha-Dihydroxypregn-4-en-3-one. 17alpha,20alpha-Dihydroxypregn-4-en-3-one + NADP+ <=> 17alpha-Hydroxyprogesterone + NADPH + H+ (R03325, EC 1.1.1.149). Catalysed by 20alpha/3alpha-hydroxysteroid dehydrogenase / dihydrodiol dehydrogenase: AKR1C1.
17alpha-Hydroxyprogesterone => 21-Deoxycortisol. 17alpha-Hydroxyprogesterone + 2 Reduced ferredoxin + Oxygen + 2 H+ <=> 21-Deoxycortisol + 2 Oxidized ferredoxin + H2O (R03329, EC 1.14.15.4). Catalysed by steroid 11beta-monooxygenase: CYP11B1; steroid 11beta-monooxygenase / corticosterone 18-monooxygenase: CYP11B2.
21-Deoxycortisol => Cortisol. 21-Deoxycortisol + [Reduced NADPH---hemoprotein reductase] + Oxygen <=> Cortisol + [Oxidized NADPH---hemoprotein reductase] + H2O (R02838, EC 1.14.14.16). Catalysed by steroid 21-monooxygenase: CYP21A2.
21-Deoxycortisol => 11beta-Hydroxyandrost-4-ene-3,17-dione. 21-Deoxycortisol + [Reduced NADPH---hemoprotein reductase] + Oxygen <=> 11beta-Hydroxyandrost-4-ene-3,17-dione + Acetate + [Oxidized NADPH---hemoprotein reductase] + H2O (R13460, EC 1.14.14.32). Catalysed by steroid 17alpha-monooxygenase / 17alpha-hydroxyprogesterone deacetylase: CYP17A1.
17alpha-Hydroxyprogesterone => Androstenedione. 17alpha-Hydroxyprogesterone + [Reduced NADPH---hemoprotein reductase] + Oxygen <=> Androstenedione + Acetate + [Oxidized NADPH---hemoprotein reductase] + H2O (R08518, EC 1.14.14.32). Catalysed by steroid 17alpha-monooxygenase / 17alpha-hydroxyprogesterone deacetylase: CYP17A1.
Androstenedione => 5beta-Androstane-3,17-dione. 5beta-Androstane-3,17-dione + NADP+ <=> H+ + NADPH + Androstenedione (R01835, EC 1.3.1.3). Catalysed by 3-oxo-5-beta-steroid 4-dehydrogenase: AKR1D1.
5beta-Androstane-3,17-dione => Etiocholanolone. Etiocholanolone + NAD+ <=> 5beta-Androstane-3,17-dione + NADH + H+ (R04309, EC 1.1.1.50). Catalysed by 3alpha-hydroxysteroid 3-dehydrogenase / chlordecone reductase: AKR1C4.
Etiocholanolone => Etiocholan-3alpha-ol-17-one 3-glucuronide. Etiocholanolone + UDP-glucuronate <=> Etiocholan-3alpha-ol-17-one 3-glucuronide + UDP (R04352, EC 2.4.1.17). Catalysed by glucuronosyltransferase: UGT2B11 (10720), UGT2A1 (10941), UGT2B28 (54490), UGT1A10 (54575), UGT1A8 (54576), UGT1A7 (54577), UGT1A6 (54578), UGT1A5 (54579), UGT1A9 (54600), UGT1A4 (54657), UGT1A1 (54658), UGT1A3 (54659), UGT2A2 (574537), UGT2B4 (7363), UGT2B7 (7364), UGT2B10 (7365), UGT2B15 (7366), UGT2B17 (7367), UGT2A3 (79799).
5beta-Androstane-3,17-dione => Etiocholanolone. Etiocholanolone + NADP+ <=> 5beta-Androstane-3,17-dione + NADPH + H+ (R04310, EC 1.1.1.50). Catalysed by 3alpha-hydroxysteroid 3-dehydrogenase / chlordecone reductase: AKR1C4.
Androstenedione => 11beta-Hydroxyandrost-4-ene-3,17-dione. 2 Reduced adrenal ferredoxin + Androstenedione + Oxygen + 2 H+ <=> 11beta-Hydroxyandrost-4-ene-3,17-dione + 2 Oxidized adrenal ferredoxin + H2O (R02725, EC 1.14.15.4). Catalysed by steroid 11beta-monooxygenase: CYP11B1; steroid 11beta-monooxygenase / corticosterone 18-monooxygenase: CYP11B2.
Androstenedione => 5alpha-Androstane-3,17-dione. 5alpha-Androstane-3,17-dione + NADP+ <=> Androstenedione + NADPH + H+ (R10242, EC 1.3.1.22). Catalysed by 3-oxo-5-alpha-steroid 4-dehydrogenase 1: SRD5A1; 3-oxo-5-alpha-steroid 4-dehydrogenase 2: SRD5A2; 3-oxo-5-alpha-steroid 4-dehydrogenase 3 / polyprenol reductase: SRD5A3.
5alpha-Androstane-3,17-dione => Androsterone. Androsterone + NAD+ <=> 5alpha-Androstane-3,17-dione + NADH + H+ (R02476, EC 1.1.1.213, 1.1.1.239, 1.1.1.357, 1.1.1.50, 1.1.1.-). Catalysed by 3alpha-hydroxysteroid 3-dehydrogenase / chlordecone reductase: AKR1C4; 3alpha-hydroxysteroid 3-dehydrogenase: AKR1C1, AKR1C2; 17beta-estradiol 17-dehydrogenase / all-trans-retinol dehydrogenase (NAD+) / 3alpha(17beta)-hydroxysteroid dehydrogenase (NAD+): HSD17B6; 11-cis-retinol dehydrogenase / 3alpha-hydroxysteroid dehydrogenase: RDH5; retinol dehydrogenase / 3alpha-hydroxysteroid dehydrogenase: DHRS9.
Androsterone => Androsterone glucuronide. Androsterone + UDP-glucuronate <=> Androsterone glucuronide + UDP (R02478, EC 2.4.1.17). Catalysed by glucuronosyltransferase: UGT2B11, UGT2A1, UGT2B28, UGT1A10, UGT1A8, UGT1A7, UGT1A6, UGT1A5, UGT1A9, UGT1A4, UGT1A1, UGT1A3, UGT2A2, UGT2B4, UGT2B7, UGT2B10, UGT2B15, UGT2B17, UGT2A3.
5alpha-Androstane-3,17-dione => Androsterone. Androsterone + NADP+ <=> 5alpha-Androstane-3,17-dione + NADPH + H+ (R02477, EC 1.1.1.213, 1.1.1.357, 1.1.1.50). Catalysed by 3alpha-hydroxysteroid 3-dehydrogenase / chlordecone reductase: AKR1C4; 3alpha-hydroxysteroid 3-dehydrogenase: AKR1C1, AKR1C2.
5alpha-Androstane-3,17-dione => Dihydrotestosterone. 5alpha-Androstane-3,17-dione + NADPH + H+ <=> Dihydrotestosterone + NADP+ (R13220, EC 1.1.1.51, 1.1.1.64). Catalysed by aldo-keto reductase family 1 member C3: AKR1C8, AKR1C3; testosterone 17beta-dehydrogenase (NADP+): HSD17B3.
5alpha-Androstane-3,17-dione => Dihydrotestosterone. 5alpha-Androstane-3,17-dione + NADH + H+ <=> Dihydrotestosterone + NAD+ (R13221, EC 1.1.1.51). Catalysed by aldo-keto reductase family 1 member C3: AKR1C8, AKR1C3.
Cholesterol => Cholesterol sulfate. Cholesterol + Sulfate <=> Cholesterol sulfate + H2O (R08941, EC 3.1.6.2). Catalysed by steryl-sulfatase: STS.
Cholesterol => Cholesterol sulfate. Cholesterol + 3'-Phosphoadenylyl sulfate <=> Cholesterol sulfate + Adenosine 3',5'-bisphosphate (R08977, EC 2.8.2.2). Catalysed by alcohol sulfotransferase: SULT2B1.
20alpha-Hydroxycholesterol => 17alpha,20alpha-Dihydroxycholesterol. 20alpha-Hydroxycholesterol + [Reduced NADPH---hemoprotein reductase] + Oxygen <=> 17alpha,20alpha-Dihydroxycholesterol + [Oxidized NADPH---hemoprotein reductase] + H2O (R04853, EC 1.14.14.19). Catalysed by steroid 17alpha-monooxygenase / 17alpha-hydroxyprogesterone deacetylase: CYP17A1.
